Organism: Homo sapiens
Source: TRRUST v2
Content: regulatory links found by sentence-based text mining and checked by hand

Activated targets (1):
- AR (androgen receptor): PMID 21720703, 16373395

Repressed targets (5):
- ESR1 (estrogen receptor 1): PMID 20101232
- G0S2 (G0/G1 switch 2): PMID 23098689
- IGFBP3 (insulin like growth factor binding protein 3): PMID 23098689
- PPARG (peroxisome proliferator activated receptor gamma): PMID 20462215
- SNAI2 (snail family transcriptional repressor 2): PMID 18588516

Targets, direction not stated (1):
- IGF1 (insulin like growth factor 1): PMID 18193094

Transcription factor: NCOR1 (nuclear receptor corepressor 1)
